Triosephosphate isomerase (gene TPIA, UniProt Q1JCT5, HMDBP13022); also called TIM, TPI, Triose-phosphate isomerase

Organism: Streptococcus pyogenes MGAS2096
EC: 5.3.1.1
Specific function: Involved in the gluconeogenesis. Catalyzes stereospecifically the conversion of dihydroxyacetone phosphate (DHAP) to D-glyceraldehyde-3-phosphate (G3P).
Domains: TIM (PF00121)

Reactions
Glyceraldehyde 3-phosphate = Dihydroxyacetone phosphate (experimental data; R01015)

Pathways
Biosynthesis of amino acids (map01230); Biosynthesis of secondary metabolites (map01110); Carbon metabolism (map01200); Fructose and mannose metabolism (map00051); gluconeogenesis; glycolysis; Glycolysis / Gluconeogenesis (map00010); Inositol phosphate metabolism (map00562); Microbial metabolism in diverse environments (map01120)

Gene Ontology
Biological process: gluconeogenesis; glycolysis
Cellular component: cytoplasm
Molecular function: triose-phosphate isomerase activity

References
PMID 16636287